Candidate Homo sapiens genes, from OCR of the figure and alias matching: JAK2, STAT3, BAX

Caption: Hydroxytyrosol (HT) and its main biological actions. AOX, antioxidant; BAX, BCL2‐associated X, apoptosis regulator; BCL2, B cell lymphoma 2, apoptosis regulator; ER, endoplasmic reticulum; HO‐1, haem oxygenase; ICAM, intercellular adhesion molecule; iNOS, inducible NOS; NAFLD, non‐alcoholic fatty liver disease; Nrf2, nuclear factor (erythroid‐derived 2)‐like 2; PI3K/Akt, phosphoinositide‐3‐kinase pathway; VCAM, vascular cell adhesion molecule
Paper: An overview of the pharmacology of olive oil and its active ingredients. Francesco Visioli, et al. Br J Pharmacol. 2020 Mar;177(6):1316-1330. PMC7056466, F1
Pathway figure: Hydroxytyrosol (HT) and its main biological actions
